Biomarker validation in AGS
IFN-signaling gene expression as a diagnostic biomarker for monogenic interferonopathies. Laura A. Adang, et al. JCI Insight. 2024 Jun 17;9(14). PMC11383167, F1

(A) Schematic depicting the IFN signaling pathway, which is constitutively activated in Aicardi Goutières Syndrome and other genetic interferonopathies. Stimulation at the IFN receptor results in expression of IFN signaling genes via the JAK/STAT pathway. The STAT/IRF9 complex binds to IFN-stimulated response elements (ISRE), leading to the transcription of IFN-signaling genes (ISG). The mRNA levels of these ISGs can be quantitated and combined as an “IFN-stimulated gene expression score,” a surrogate for IFN pathway activity. Various mathematical approaches have been used to calculate this score. AGS, Aicardi Goutières Syndrome; JAK, janus kinase; JAKi, JAK inhibitor; STAT, signal transducer and activator of transcription; ISRE, IFN-stimulated response elements. Made with BioRender. (B) Concert Diagram for sample ISG testing and validation

Possible Homo sapiens genes, matched automatically to the figure's text: IRF9, STAT1, STAT2, IFI27, ISG15, RSAD2, SIGLEC1
